GSK2193874
Mus musculus, Comparative Toxicogenomics Database, MeSH C000628859

Interactions in context:
- GSK2193874 inhibits the reaction [Toluene 2,4-Diisocyanate affects the localization of CDH1 protein] (PMID 30517707)
- GSK2193874 inhibits the reaction [Toluene 2,4-Diisocyanate results in increased phosphorylation of and results in increased activity of and affects the localization of CTNNB1 protein] (PMID 30517707)
- GSK2193874 inhibits the reaction [Toluene 2,4-Diisocyanate results in increased phosphorylation of GSK3B protein] (PMID 30517707)
- GSK2193874 inhibits the reaction [Toluene 2,4-Diisocyanate results in increased secretion of IL13 protein] (PMID 30517707)
- GSK2193874 inhibits the reaction [Toluene 2,4-Diisocyanate results in increased secretion of IL18 protein] (PMID 30517707)
- GSK2193874 inhibits the reaction [Toluene 2,4-Diisocyanate results in increased secretion of IL4 protein] (PMID 30517707)
- GSK2193874 inhibits the reaction [Toluene 2,4-Diisocyanate results in increased secretion of IL5 protein] (PMID 30517707)
- GSK2193874 inhibits the reaction [Toluene 2,4-Diisocyanate results in increased secretion of IL6 protein] (PMID 30517707)
- GSK2193874 inhibits the reaction [Toluene 2,4-Diisocyanate results in increased expression of TRPV4 protein] (PMID 30517707)

Effects on cell and tissue processes:
- GSK2193874 inhibits the reaction [Toluene 2,4-Diisocyanate results in increased eosinophil extravasation], in Lung, Eosinophils (PMID 30517707)
- GSK2193874 inhibits the reaction [Toluene 2,4-Diisocyanate results in increased IgE immunoglobulin complex, circulating], in Serum (PMID 30517707)
- GSK2193874 inhibits the reaction [Toluene 2,4-Diisocyanate results in increased inflammatory response], in Lung (PMID 30517707)
- GSK2193874 inhibits the reaction [Toluene 2,4-Diisocyanate results in increased neutrophil extravasation], in Lung, Neutrophils (PMID 30517707)
- GSK2193874 inhibits the reaction [Toluene 2,4-Diisocyanate results in increased positive regulation of T-helper 2 cell cytokine production], in Lung (PMID 30517707)
